NYV1 (SGD:S000004083)
Organism: Saccharomyces cerevisiae S288C
Type: Gene Ontology causal activity model

Annotated activities:
- NYV1 has SNAP receptor activity [PMID 19805279]
- NYV1 acts in vesicle-mediated transport [PMID 12730205]
- NYV1 acts in vesicle fusion [PMID 11001046]
- NYV1 acts in vacuole fusion, non-autophagic [PMID 17400548]
Other statements:
- NYV1 (located in fungal-type vacuole membrane) [PMID 16855025]
- NYV1 (part of SNARE complex) [PMID 9425154]